Pathway: hydrogen sulfide biosynthesis
Organism: Brucella abortus biovar 1 (strain 9-941)

Class: Sulfur metabolism

Sub-pathway: sulfite from sulfate
Step 1 of 3: Sulfate adenylyltransferase subunit 2, gene cysD (BruAb1_0188), UniProt Q57FI5, EC 2.7.7.4
  sulfate + ATP + H(+) = adenosine 5'-phosphosulfate + diphosphate [RHEA:18133]
  Function: With CysN forms the ATP sulfurylase (ATPS) that catalyzes the adenylation of sulfate producing adenosine 5'-phosphosulfate (APS) and diphosphate, the first enzymatic step in sulfur assimilation pathway. APS synthesis involves the formation of a high-energy phosphoric-sulfuric acid anhydride bond driven by GTP hydrolysis by CysN coupled to ATP hydrolysis by CysD.
  Evidence for the pathway: by sequence model
